Type: protein
Organism: Homo sapiens

Targets:
[this protein] is a component of Early Endosome (complex). PMID 19924646
[this protein] up-regulates the activity of RUFY1 by relocalization. PMID 20534812

Regulator: RAB14
Identifier: P61106
Protein name: Ras-related protein Rab-14